KIT: innate immunity interactions
Curated in InnateDB. Organism: Homo sapiens.

- GRB2 interacts with KIT (physical association). coimmunoprecipitation, PMID 8950973; pull down, PMID 7523381; far western blotting, PMID 7523381; affinity chromatography technology, PMID 17904548; pull down, acute megakaryocytic leukemia cell line, PMID 8647802; affinity chromatography technology, PMID 17452978
- KIT interacts with GRAP (physical association). pull down, acute megakaryocytic leukemia cell line, PMID 8647802
- KIT interacts with Grb10 (physical association). pull down, megakaryocytic leukemia cell line, PMID 11809791
- KIT physically interacts with CRK (physical interaction). affinity chromatography technology, PMID 12878163; two hybrid, PMID 9233773; fluorescence polarization spectroscopy, PMID 24728074
- KIT physically interacts with PIK3R1 (physical interaction). affinity chromatography technology, PMID 12878163; two hybrid, PMID 10022833; pull down, PMID 11071635; two hybrid, PMID 9233773; fluorescence polarization spectroscopy, PMID 24728074
- KIT physically interacts with PLCE1 (physical interaction). affinity chromatography technology, PMID 12878163
- KIT physically interacts with STAT5A (physical interaction). coimmunoprecipitation, megakaryocytic leukemia cell line, PMID 10358045
- KIT physically interacts with STAT5B (physical interaction). coimmunoprecipitation, megakaryocytic leukemia cell line, PMID 10358045; enzymatic study, PMID 17554063
- KIT physically interacts with Stat1 (physical interaction). coimmunoprecipitation, fibroblast, PMID 10358045
- LYN physically interacts with KIT (physical interaction). affinity chromatography technology, PMID 9341198; pull down, PMID 9341198; coimmunoprecipitation, PMID 9341198; fluorescence polarization spectroscopy, PMID 24728074
- SOCS4 physically interacts with KIT (physical interaction). isothermal titration calorimetry, PMID 17997974
- STAT1 physically interacts with KIT (physical interaction). coimmunoprecipitation, megakaryocytic leukemia cell line, PMID 10358045; enzymatic study, PMID 9355737; pull down, PMID 9355737; coimmunoprecipitation, PMID 9355737